An enzyme

[Reaction]
- (3E)-2-oxohex-3-enedioate = 2-oxopent-4-enoate + CO2

[Reactions in KEGG]
- 2-Oxo-5-methyl-cis-muconate <=> 2-Hydroxy-cis-hex-2,4-dienoate + CO2 (R05374)
- gamma-Oxalocrotonate <=> 2-Hydroxy-2,4-pentadienoate + CO2 (R02602)

[Substrates]
- (3E)-2-oxohex-3-enedioate

[Products]
- 2-oxopent-4-enoate; CO2

[Pathways]
- Benzoate degradation (map00362)
- Dioxin degradation (map00621)
- Xylene degradation (map00622)
- Metabolic pathways (map01100)
- Microbial metabolism in diverse environments (map01120)

Name of this enzyme: 2-oxo-3-hexenedioate decarboxylase
EC 4.1.1.77
Class: Lyases > Carbon-carbon lyases > Carboxy-lyases
Systematic name: (3E)-2-oxohex-3-enedioate carboxy-lyase (2-oxopent-4-enoate-forming)
Also called: 4-oxalocrotonate carboxy-lyase (misleading); 4-oxalocrotonate decarboxylase (misleading); cnbF (gene name); praD (gene name); amnE (gene name); nbaG (gene name); xylI (gene name)

[Comment]
- Involved in the meta-cleavage pathway for the degradation of phenols, modified phenols and catechols. The enzyme has been reported to accept multiple tautomeric forms [1-4]. However, careful analysis of the stability of the different tautomers, as well as characterization of the enzyme that produces its substrate, EC 5.3.2.6, 2-hydroxymuconate tautomerase, showed that the actual substrate for the enzyme is (3E)-2-oxohex-3-enedioate [4].

[Orthologs]
- 2-oxo-3-hexenedioate decarboxylase (dmpH, xylI, K01617)

[History]
- EC 4.1.1.77 created 1999, modified 2011, modified 2012

[References]
- Shingler V et al. Nucleotide sequence and functional analysis of the complete phenol/3,4-dimethylphenol catabolic pathway of Pseudomonas sp. strain CF600. J Bacteriol 174:711-24 (1992) PMID:1732207
- Takenaka S et al. Metabolism of 2-aminophenol by Pseudomonas sp. AP-3: modified meta-cleavage pathway. Arch Microbiol 170:132-7 (1998) PMID:9683650
- Stanley TM et al. Expression and stereochemical and isotope effect studies of active 4-oxalocrotonate decarboxylase. Biochemistry 39:718-26 (2000) PMID:10651637
- Wang SC et al. Kinetic and stereochemical analysis of YwhB, a 4-oxalocrotonate tautomerase homologue in Bacillus subtilis: mechanistic implications for the YwhB- and 4-oxalocrotonate tautomerase-catalyzed reactions. Biochemistry 46:11919-29 (2007) PMID:17902707
- Kasai D et al. Uncovering the protocatechuate 2,3-cleavage pathway genes. J Bacteriol 191:6758-68 (2009) PMID:19717587
